apoptosis-inducing factor 3
KEGG ortholog K22747
Symbol: AIFM3

[Functional classification]
  KEGG Orthology (KO) > Not Included in Pathway or Brite > Unclassified: signaling and cellular processes > Signaling proteins

[Genes in model organisms]
  Homo sapiens (human): AIFM3
  Mus musculus (house mouse): Aifm3
  Drosophila melanogaster (fruit fly): CG4199
  Caenorhabditis elegans (nematode): F20D6.11
  Rattus norvegicus (rat): Aifm3
  Danio rerio (zebrafish): aifm3, aifm5, aifm4

[References]
  Xie Q et al. Molecular cloning and characterization of a human AIF-like gene with ability to induce apoptosis. J Biol Chem 280:19673-81 (2005) PMID:15764604
